# Putative prolyl-tRNA synthetase YHR020W (YHR020W, UniProt P38708); also called Proline--tRNA ligase, ProRS

Organism: Saccharomyces cerevisiae S288C
EC: 6.1.1.15
General function: Involved in nucleotide binding
Specific function: ATP + L-proline + tRNA(Pro) = AMP + diphosphate + L-prolyl-tRNA(Pro)

## Reactions
L-Proline + Adenosine triphosphate + tRNA(Pro) => Adenosine monophosphate + Pyrophosphate + Pro-tRNA(Pro) + hydron

## Metabolites
Adenosine monophosphate; Adenosine triphosphate; Pyrophosphate; L-Proline; hydron

## Gene Ontology
Component: cell part; intracellular part; cytoplasm
Function: ATP binding; ligase activity, forming carbon-oxygen bonds; ligase activity, forming aminoacyl-tRNA and related compounds; aminoacyl-tRNA ligase activity; catalytic activity; nucleotide binding; ligase activity; binding; nucleoside binding; purine nucleoside binding; adenyl nucleotide binding; proline-tRNA ligase activity; adenyl ribonucleotide binding
Process: metabolic process; cellular macromolecule metabolic process; macromolecule metabolic process; RNA metabolic process; ncRNA metabolic process; tRNA metabolic process; biosynthetic process; tRNA aminoacylation; tRNA aminoacylation for protein translation; macromolecule biosynthetic process; cellular macromolecule biosynthetic process; translation; prolyl-tRNA aminoacylation

## References
PMID 8091229, PMID 18407956